A human gene variant entry

## Variations
* mutations; OmimVar: 601530

## Networks
* Amyotrophic lateral sclerosis (nt06464)
* Pathways of neurodegeneration (nt06466)
* Necroptosis (nt06527)
* Autophagy (nt06532)
* Mitophagy (nt06536)

## Diseases
* Amyotrophic lateral sclerosis (ALS) (H00058)
* Paget disease of bone (H00437)
* Distal myopathy (H00594)
* Frontotemporal dementia and amyotrophic lateral sclerosis (H02342)

Name of this variant: SQSTM1 mutation
KEGG variant 8878v1, Homo sapiens
Type: Loss of function
Gene: SQSTM1  sequestosome-1 isoform 1

## References
* Nguyen HP et al. ALS Genes in the Genomic Era and their Implications for FTD. Trends Genet 34:404-423 (2018) doi:10.1016/j.tig.2018.03.001
* Fecto F et al. SQSTM1 mutations in familial and sporadic amyotrophic lateral sclerosis. Arch Neurol 68:1440-6 (2011) doi:10.1001/archneurol.2011.250
* Le Ber I et al. SQSTM1 mutations in French patients with frontotemporal dementia or frontotemporal dementia with amyotrophic lateral sclerosis. JAMA Neurol 70:1403-10 (2013) doi:10.1001/jamaneurol.2013.3849
* Cavey JR et al. Loss of ubiquitin-binding associated with Paget's disease of bone p62 (SQSTM1) mutations. J Bone Miner Res 20:619-24 (2005) doi:10.1359/JBMR.041205
* Bucelli RC et al. SQSTM1 splice site mutation in distal myopathy with rimmed vacuoles. Neurology 85:665-74 (2015) doi:10.1212/WNL.0000000000001864
